ARL8A (Homo sapiens): relations recorded in Comparative Toxicogenomics Database
Gene-to-gene relations here were derived automatically, often by joining two papers through a shared chemical. They need not mean that one gene acts on the other.

ARL8A has its expression controlled by INS [PMID 28628672].
ARL8A is affected by 2,2',4,4'-Tetrabromodiphenyl ether [PMID 31675489]; 2,3,7,8-tetrachlorodibenzodioxine [PMID 21570461, 22298810, 24680724]; 2,4,6-tribromophenol [PMID 31675489]; 2,4-dibromophenyl 2,4,6-tribromophenyl ether [PMID 31675489]; 3,3',5,5'-tetrabromobisphenol A [PMID 31675489]; 3-isobutyl-1-methyl-7H-xanthine [PMID 28628672]; Lactic Acid [PMID 30851411]; aflatoxin B1 [PMID 21632981, 21641981]; all-trans-retinoic acid [PMID 33167477]; aristolochic acid A [PMID 33212167]; benzo[a]pyrene [PMID 20106945, 21632981, 22228805, 26238291]; benzo[a]pyrene diol epoxide I [PMID 26238291]; bisphenol A [PMID 31601247]; bisphenol F [PMID 28628672]; bortezomib [PMID 20977926]; cisplatin [PMID 27392435]; clozapine [PMID 34122009]; cobalt dichloride [PMID 19320972]; copper(II) sulfate [PMID 19549813]; cyclosporin A [PMID 20106945, 21632981, 25562108]; decabromodiphenyl ether [PMID 31675489]; dexamethasone [PMID 28628672]; doxorubicin [PMID 29803840]; ethyl methanesulfonate [PMID 23649840]; indometacin [PMID 28628672].
ARL8A is affected by ivermectin [PMID 32959892]; lead(0) [PMID 28903495]; methyl methanesulfonate [PMID 23649840]; paracetamol [PMID 22230336, 29067470]; perfluorononanoic acid [PMID 32588087]; phenobarbital [PMID 19159669]; sodium arsenite [PMID 20816728]; sunitinib [PMID 31533062].